A compound

[Properties]
  Formula: C18H30O4
  Exact mass: 310.2144
  Mol weight: 310.43

[Reactions]
  this compound <=> (9Z,15Z)-(13S)-12,13-Epoxyoctadeca-9,11,15-trienoic acid + H2O (R07863, EC 4.2.1.92)
  (9Z,12Z,15Z)-Octadecatrienoic acid + Oxygen <=> this compound (R07869, EC 1.13.11.12)
  this compound <=> 12-Oxo-9(Z)-dodecenoic acid + 3-Hexenal (R07870)
  this compound <=> Etherolenic acid + H2O (R07871)

[Pathways]
  alpha-Linolenic acid metabolism (map00592)
  Metabolic pathways (map01100)
  Biosynthesis of secondary metabolites (map01110)

[Modules]
  Jasmonic acid biosynthesis (M00113)

[Classification]
  Lipids > FA  Fatty acyls > FA01 Fatty Acids and Conjugates > FA0104 Hydroperoxy fatty acids
  Lipids > FA  Fatty acyls > FA02 Octadecanoids > FA0200 Other Octadecanoids

Name of this compound: 13(S)-HPOT
KEGG compound C04785
Also called: (9Z,11E,15Z)-(13S)-Hydroperoxyoctadeca-9,11,15-trienoate; (9Z,11E,15Z)-(13S)-13-Hydroperoxyoctadeca-9,11,15-trienoic acid; 13(S)-HpOTrE; 13-HPOT

[Cross-references]
  PubChem: 7348
  ChEBI: 48905
  LIPIDMAPS: LMFA02000052
  KNApSAcK: C00000364
  J-GLOBAL: J2.753.619K
